Glycerol degradation via glycerol kinase pathway in Salmonella paratyphi A (strain ATCC 9150 / SARB42)

Class: Polyol metabolism

Sub-pathway: sn-glycerol 3-phosphate from glycerol
Step 1 of 1: Glycerol kinase, gene glpK (SPA3929), UniProt Q5PIS3, EC 2.7.1.30
  glycerol + ATP = sn-glycerol 3-phosphate + ADP + H(+) [RHEA:21644]
  Regulation: Activity of this regulatory enzyme is affected by several metabolites. Allosterically and non-competitively inhibited by fructose 1,6-bisphosphate (FBP) and unphosphorylated phosphocarrier protein EIIA-Glc (III-Glc), an integral component of the bacterial phosphotransferase (PTS) system.
  Function: Key enzyme in the regulation of glycerol uptake and metabolism. Catalyzes the phosphorylation of glycerol to yield sn-glycerol 3-phosphate.
  Evidence for the pathway: by sequence model

Sub-pathway: glycerone phosphate from sn-glycerol 3-phosphate (anaerobic route)
Step 1 of 1: Anaerobic glycerol-3-phosphate dehydrogenase subunit B, gene glpB (SPA0579), UniProt Q5PI45, EC 1.1.5.3
  a quinone + sn-glycerol 3-phosphate = dihydroxyacetone phosphate + a quinol [RHEA:18977]
  Cofactors: FMN
  Function: Conversion of glycerol 3-phosphate to dihydroxyacetone. Uses fumarate or nitrate as electron acceptor.
  Evidence for the pathway: by sequence model
